microRNA: hsa-miR-3672
Species: Mus musculus
Database: miRTarBase
Content: experimentally tested microRNA to target interactions; genes are those of the organism named

Weak evidence from HITS-CLIP聽, PMID 24038734 (1):
Hmox1
